Spermatocyte depletion
Key event 1515, AOP-Wiki

Level of organisation: Tissue
Organ: testis
Component: object spermatocyte (CL:0000017), action decreased
Upstream events: Apoptosis; Histone deacetylase inhibition
Downstream events: Testicular atrophy
Taxa (evidence): Rattus norvegicus (moderate), Mus musculus (high)
Life stages: Adult (moderate)
Sex: Male (high)

Part of:
- Histone deacetylase inhibition leading to testicular atrophy (AOP 212, as key event)

How it works:
Spermatocytes are differentiated from spermatogonial stem cells via random proliferation, differentiation, and synchronized mitoses with several stages [Rooij, 2001]. In each step of the spermatogonial differentiation, different molecular mechanisms are activated in the testis [Rooij, 2001; de Kretser et al., 2016]. The stem cell factor (SCF) genes are involved in differentiation into A1 spermatogonia. The expression of cyclin D2 is regulated in the epithelial stage VIII when the aligned spermatogonia differentiate into A1 spermatogonia [Rooij, 2001]. Upon the apoptosis of spermatogonia, overexpression of the apoptosis-inhibiting proteins Bcl-2 and Bcl-xL and deficiency of the apoptosis-inducing protein Bax have been shown to cause an accumulation of spermatogonia in the testis, leading to apoptosis of all cells [Rooij, 2001].

How it is measured or detected:
Traditional spermatocytes assessment includes sperm count and concentration (haemocytometer, automated image-based system), morphology and motility (microscope, automated image-based system) and viability (for example propidium iodide staining of necrotic cells, TUNEL assay staining apoptotic cells). In addition, there are functional tests such as assays for genetic integrity (e.g. via measurement of DNA fragmentation/integrity -Halosperm kit or reactive oxygen species) and fertilization defects (through various measures of sperm-zona pellucida (ZP) interaction, such as measurement of ZP-receptor binding).
The sperm-containing fluid was squeezed out of the cauda, and suspended in medium containing HEPES buffer and bovine serum albumin, and incubated at 37ºC for 20 min. The number of spermatozoa was determined by a haematocytometer [Zindy et al., 2001].
Testicular sperm counts and daily sperm production were determined by counting the total number of spermatids per testis and divided by the testicular weight to give the results in spermatids per gram of testis [Oishi, 2001].
For the testis cell analysis, fresh testes were dispersed using two-stage enzymatic digestion and incubated in BSA containing collagenase and DNase I [Wade et al., 2006]. The seminiferous tubules were further digested and cells were fixed in ice-cold 70% ethanol [Wade et al., 2006]. Relative proportions of spermatogenic cell populations were assessed in fixed cells using a flow cytometric method [Wade et al., 2006]. The principle of the test is that spermatogenic cells, as they differentiate from normal diploid spermatogonial stem cells through to mature spermatozoa with a highly condensed haploid complement of DNA, progress through various intermediate stages with differing nuclear DNA content and cellular content of mitochondria. Relative proportions of cells in each population were calculated with WinList software [Wade et al., 2006].

Taxonomic applicability:
There are pieces of evidence of spermatocyte depletion in different species.
・Mature sperm counts were decreased and the residual spermatozoa had reduced motility and decreased viability (Mus musculus) [Zindy et al., 2001].
・The sperm counts in the cauda epididymis of rats were significantly decreased (Rattus norvegicus) [Oishi, 2001].
・Spermatocyte death can be induced in Sprague-Dawley rats (Rattus norvegicus) [Wade et al., 2008].

References:
de Kretser, D.M. et al. (2016), "Endocrinology: Adult and Pediatric (Seventh Edition)", W.B. Saunders, Chapter 136-Spermatogenesis, pages 2325-2353.e9, Editors: J. Larry Jameson, Leslie J De Groot, David M. de Kretser, Linda C. Giudice, Ashley B. Grossman, Shlomo Melmed, John T. Potts, Gordon C. Weir
Oishi, S. (2001), "Effects of butylparaben on the male reproductive system in rats", Toxicol Indust Health 17:31-39
Rooij, D.G. (2001), "Proliferation and differentiation of spermatogonial stem cells", Reproduction 121:347-354
Wade, M.G. et al. (2006), "Testicular toxicity of candidate fuel additive 1,6-dimethoxyhexane: comparison with several similar aliphatic ethers", Toxicol Sci 89:304-313
Wade, M.G. et al. (2008), "Methoxyacetic acid-induced spermatocyte death is associated with histone hyperacetylation in rats", Biol Reprod 78:822-831
Zindy, F. et al. (2001), "Control of spermatogenesis in mice by the cyclin D-dependent kinase inhibitors p18Ink4c and p19Ink4d", Mol Cell Biol 21:3244-3255